Tacr1
Organism: Mus musculus
Protein name: Substance-P receptor

Ligands in cell-cell communication lists:
- Tac1 (Protachykinin-1): listed by Baccin 2020, Cain 2020, CellChatDB v2, CellTalkDB, ConnectomeDB2025, LIANA mouse consensus, NeuronChatDB, NicheNet v1, OmniPath ligrecextra, Skelly 2018; TAC signalling; secreted signaling; KEGG: mmu04080; Neuropeptide; inferred from the human pair; stimulation; secreted ligand; curators' verdict: not expressed; PMID 22471406, 12548712, 1311270, 8702757, 8985159, 11786503, 7557266, 15265501, 9190866, 34711980, 23597562, 34878828, 37973972, 20937248
- Tac4 (Tachykinin-4): listed by Baccin 2020, Cain 2020, CellChatDB v2, CellTalkDB, ConnectomeDB2025, NicheNet v1, OmniPath ligrecextra, Skelly 2018; TAC signalling; secreted signaling; KEGG: mmu04080; inferred from the human pair; stimulation; secreted ligand; curators' verdict: not expressed; PMID 23626716, 11786503, 11062498, 15224188
- Tac2: listed by Baccin 2020, Cain 2020, CellTalkDB, ConnectomeDB2025, LIANA mouse consensus, NicheNet v1, Skelly 2018; inferred from the human pair; secreted ligand; curators' verdict: not expressed; PMID 8925404, 12727971
- Agt (Angiotensinogen): listed by NicheNet v1; predicted
- Anxa1 (Annexin A1): listed by NicheNet v1; predicted
- App (Amyloid-beta precursor protein): listed by NicheNet v1; predicted
- Avp (Vasopressin-neurophysin 2-copeptin): listed by NicheNet v1; predicted
- Cck (Cholecystokinin): listed by NicheNet v1; predicted
- Edn1 (Endothelin-1): listed by NicheNet v1; predicted
- Edn2 (Endothelin-2): listed by NicheNet v1; predicted
- Edn3 (Endothelin-3): listed by NicheNet v1; predicted
- F2 (Prothrombin): listed by NicheNet v1; predicted
- Gast (Gastrin): listed by NicheNet v1; predicted
- Gcg (Pro-glucagon): listed by NicheNet v1; predicted
- Ghrl (Appetite-regulating hormone): listed by NicheNet v1; predicted
- Gnrh1 (Progonadoliberin-1): listed by NicheNet v1; predicted
- Grp (Gastrin-releasing peptide): listed by NicheNet v1; predicted
- Hcrt (Hypocretin neuropeptide precursor): listed by NicheNet v1; predicted
- Kiss1 (Metastasis-suppressor KiSS-1): listed by NicheNet v1; predicted
- Kng1 (Kininogen-1): listed by NicheNet v1; predicted
- Nmb (Neuromedin-B): listed by NicheNet v1; predicted
- Nms (Neuromedin-S): listed by NicheNet v1; predicted
- Nmu (Neuromedin-U): listed by NicheNet v1; predicted
- Npff (Pro-FMRFamide-related neuropeptide FF): listed by NicheNet v1; predicted
- Nps (Neuropeptide S): listed by NicheNet v1; predicted
- Nts (Neurotensin/neuromedin N): listed by NicheNet v1; predicted
- Oxt (Oxytocin-neurophysin 1): listed by NicheNet v1; predicted
- Pmch (Pro-MCH): listed by NicheNet v1; predicted
- Prok1 (Prokineticin-1): listed by NicheNet v1; predicted
- Prok2 (Prokineticin-2): listed by NicheNet v1; predicted
- Qrfp (Orexigenic neuropeptide QRFP): listed by NicheNet v1; predicted
- Saa1 (Serum amyloid A-1 protein): listed by NicheNet v1; predicted
- Tac3 (Tachykinin-3): listed by OmniPath ligrecextra; stimulation; PMID 8925404, 9190866, 12727971
- Trh (Pro-thyrotropin-releasing hormone): listed by NicheNet v1; predicted
- Uts2 (Urotensin-2): listed by NicheNet v1; predicted
- Uts2b (Urotensin-2B): listed by NicheNet v1; predicted
- Xcl1 (Lymphotactin): listed by NicheNet v1; predicted